Pantothenate and CoA biosynthesis in Saccharomyces cerevisiae S288C
Subsystem of OptFlux repository model iTO977, a genome-scale metabolic model of Saccharomyces cerevisiae S288C. It holds 1 reaction and 1 gene.

1. phosphopantothenoylcysteine synthetase
   (R)-4'-phosphopantothenate_C9H18NO8P + L-cysteine_C3H7NO2S -> N-((R)-4'-phosphopantothenoyl)-L-cysteine_C12H23N2O8PS  (cytoplasm)
   Genes: CAB2 [YIL083C]